Reaction: primary fluorescent chlorophyll catabolite(2-) = Red chlorophyll catabolite
Not balanced or not checked.

The same reaction in each source database:
- ModelSEED: H+ + Red chlorophyll catabolite = Primary fluorescent chlorophyll catabolite

Names: RXN-7741; reac_976

Source identifiers: ModelSEED rxn30928
MetaNetX MNXR179508
